# Rosaramicin sodium phosphate (USAN)
KEGG drug D05760

## Properties
* Formula: C31H51NO9. H2PO4. Na
* Exact mass: 701.3152
* Mol weight: 701.71

## Efficacy
* Antibacterial

## Class
* Antibacterial
* DG01551  Macrolide antibiotic
* DG01876  16-Membered ring macrolide antibiotic

## Classification
* Drug groups > Antibacterial > DG01551  Macrolide antibiotic > DG01876  16-Membered ring macrolide antibiotic > DG01513  Rosaramicin
* Antimicrobials > Antibacterials > Protein biosynthesis inhibitor > Macrolide

## Comment
* Chemical structure group: DG01513

## Cross-references
* CAS: 60802-40-6
* PubChem: 47207421
* LigandBox: D05760
* NIKKAJI: J244.989G
